LRAT (Homo sapiens): relations recorded in Comparative Toxicogenomics Database
This database curates links between chemicals and genes. Its gene-to-gene pairs are inferred by rule, often only because both genes are linked to the same chemical, so the cited papers may not show a direct effect.

LRAT catalyses a step that precedes the step catalysed by CYP1B1 [PMID 15258110, 18316031]; DHRS9 [PMID 11304534, 18316031]; RPE65 [PMID 9920938, 15186777, 15314061, 16828753, 18316031, 19049981 and 3 more]; SDR16C5 [PMID 18316031, 18926804, 27793605].
LRAT changes the state of ALB [PMID 17184834, 18316031]; APOD [PMID 16461020, 18316031]; FN1 [PMID 17225872, 18316031]; PTGDS [PMID 16461020, 18316031]; PTK2 [PMID 16531423, 17618090, 17942326, 18316031]; RBP4 [PMID 16461020, 16762690, 18316031, 21591606]; TTR [PMID 18316031, 21591606].
LRAT has its expression controlled by NOG [PMID 27188386]; TGFB1 [PMID 30165855].
LRAT is affected by 17beta-estradiol [PMID 30165855]; CGP 52608 [PMID 28238834]; Resveratrol [PMID 23557933]; aflatoxin B1 [PMID 28458013]; all-trans-retinoic acid [PMID 15982314, 21934132]; aristolochic acid A [PMID 33212167]; benzo[a]pyrene [PMID 22316170, 22610609, 26001963, 27901495]; clorgyline [PMID 19691856]; dorsomorphin [PMID 27188386]; entinostat [PMID 27188386]; ethanol [PMID 23378141, 28986285]; folic acid [PMID 23378141]; iron dichloride [PMID 35984750]; isotretinoin [PMID 15982314]; perfluorooctane-1-sulfonic acid [PMID 27153767]; phenylmercury acetate [PMID 27188386]; silicon dioxide [PMID 23221170, 25351596, 29341224]; sunitinib [PMID 31533062]; triclosan [PMID 30510588]; valproic acid [PMID 17963808, 23179753, 25979313, 27188386, 28001369].
LRAT is in a complex with RORA.